Pdlim1-Alpha-actinin-1 complex
Rattus norvegicus, CORUM

Clp36 and a-actinin form protein complexes in undifferentiated PC12 cells andthese complexes are recruited to the growth cones after stimulation by NGF.

Synonyms: Clp36-Alpha-actinin-1 complex
Functions: actin cytoskeleton organization; neuron projection development
Cell line: PC12 cells, dorsal root ganglion neurons
Purification: anti bait coimmunoprecipitation
Reference: PMID 19780892

Subunits (2):
- Actn1 (actinin, alpha 1): Alpha-actinin-1
- Pdlim1 (PDZ and LIM domain 1): PDZ and LIM domain protein 1
